MNXR190595: Adenosine transport in via proton symport

Reaction: PMF [side 1] + adenosine [side 1] = PMF [side 2] + adenosine [side 2]
Mass and charge balanced. Transport between compartments.

The same reaction in each source database:
- BiGG ADNt2 (Adenosine transport in via proton symport): Adenosine [cytosol] + H+ [cytosol] = Adenosine [extracellular] + H+ [extracellular]
- BiGG ADNt2pp (Adenosine transport in via proton symport (periplasm)): Adenosine [cytosol] + H+ [cytosol] = Adenosine [periplasm] + H+ [periplasm]
- MetaCyc TRANS-RXN-108A (adenosine:proton symport): H+ [outside] + adenosine [outside] => H+ [inside] + adenosine [inside]
- MetaCyc TRANS-RXN-203: adenosine [outside] + H+ [outside] => adenosine [inside] + H+ [inside]
- Rhea 29987: adenosine(in) + H(+)(in) = adenosine(out) + H(+)(out)
- ModelSEED rxn05318 (TRANS-RXN-203.ce; TRANS-RXN-108A.cp; Transport of adenosine; adenosine transport in via proton symport; adenosine transport in via proton symport, reversible; adenosine:proton symport; adenosinetransportinviaprotonsymport; reversible): H+ [outside] + Adenosine [outside] = H+ [inside] + Adenosine [inside]
- ModelSEED rxn08068 (TRANS-RXN-108A.cp; TRANS-RXN-203.ce; Transport of adenosine; adenosine transport in via proton symport; adenosine transport in via proton symport, reversible; adenosine:proton symport; adenosinetransportinviaprotonsymport; reversible): H+ [outside] + Adenosine [outside] = H+ [inside] + Adenosine [inside]
- VMH ADNCNT3tc: h [extracellular] + Adenosine [extracellular] => h [cytosol] + Adenosine [cytosol]
- VMH ADNCNT3tcpp: h [periplasm] + Adenosine [periplasm] => h [cytosol] + Adenosine [cytosol]
- VMH ADNt2: h [extracellular] + Adenosine [extracellular] => h [cytosol] + Adenosine [cytosol]
- VMH ADNt2pp: h [periplasm] + Adenosine [periplasm] => h [cytosol] + Adenosine [cytosol]
